Pemvidutide (USAN/INN)
KEGG drug D12861

Properties
- Formula: C182H275N39O54
- Exact mass: 3870.9972
- Mol weight: 3873.36
- Type: Peptide Modified peptide
- Sequence: HXQGTFTSDY SKYLDEKAAK EFIQWLLQT

Efficacy
- Antiobesity, Glucagon-like peptide 1 (GLP-1) receptor agonist, Glucagon receptor agonist

Targets
- GLP1R
- GCGR

Pathways of the targets
- cAMP signaling pathway (hsa04024)
- Neuroactive ligand-receptor interaction (hsa04080)
- Insulin secretion (hsa04911)
- Glucagon signaling pathway (hsa04922)

Class
- Antidiabetic agent
- DG02044  Hypoglycemic agent
- DG01493  GLP-1 receptor agonist
- DG03355  Oxyntomodulin analog

Classification
- Drug groups > Antidiabetic agent > DG02044  Hypoglycemic agent > DG01493  GLP-1 receptor agonist
- Drug groups > Antidiabetic agent > DG03355  Oxyntomodulin analog
- Target-based classification of drugs > G Protein-coupled receptors > Secretin receptor family > Glucagon > GLP1R
- Target-based classification of drugs > G Protein-coupled receptors > Secretin receptor family > Glucagon > GCGR

Comment
- Treatment of non-alcoholic steatohepatitis (NASH) and obesity

Cross-references
- CAS: 2538014-94-5
- PubChem: 497621274
